A human gene variant entry

[Variations]
- mutations; OmimVar: 300715

[Networks]
- N-Glycan biosynthesis (nt06015)

[Diseases]
- Congenital disorders of glycosylation type I (H00118)

Name of this variant: MAGT1 deficiency
KEGG variant 84061v1, Homo sapiens
Type: Loss of function
Gene: MAGT1  magnesium transporter 1

[References]
- Blommaert E et al. Mutations in MAGT1 lead to a glycosylation disorder with a variable phenotype. Proc Natl Acad Sci U S A 116:9865-9870 (2019) PMID:31036665
